An enzyme

[Reaction]
- D-sedoheptulose 7-phosphate = 2-epi-valiolone + phosphate

[Reactions in KEGG]
- Sedoheptulose 7-phosphate <=> 2-epi-Valiolone + Orthophosphate (R11327)

[Substrates]
- D-sedoheptulose 7-phosphate

[Products]
- 2-epi-valiolone; phosphate

This enzyme is 2-epi-valiolone synthase.
EC 4.2.3.155
Class: Lyases > Carbon-oxygen lyases > Acting on phosphates
Systematic name: D-sedoheptulose-7-phosphate phosphate-lyase (cyclizing; 2-epi-valiolone-forming)

[Comment]
- The enzyme, characterized from the bacteria Actinosynnema mirum and Stigmatella aurantiaca DW4/3-1, produces 2-epi-valiolone, which is believed to function as a precursor in aminocyclitol biosynthesis. It requires a divalent metal ion (Zn2+ or Co2+) and an NAD+ cofactor, which is transiently reduced during the reaction. cf. EC 4.2.3.152, 2-epi-5-epi-valiolone synthase and EC 4.2.3.154, demethyl-4-deoxygadusol synthase.

[History]
- EC 4.2.3.155 created 2016

[References]
- Asamizu S et al. Evolutionary divergence of sedoheptulose 7-phosphate cyclases leads to several distinct cyclic products. J Am Chem Soc 134:12219-29 (2012) PMID:22741921
